Text mining of the figure suggests these Homo sapiens genes: MTOR, SMAD3, SMAD4, FOXP3

Caption: Hypoxia induces differentiation of T-cells to Tregs. T cells directly promote the expression of Foxp3 through the HIF signaling pathway. T cells promote the expression of TGF-β through HIF signaling, inhibit the key enzyme PHD2 for HIF-1α degradation, and indirectly promote the expression of Foxp3. Tumor cells promote the expression of TGF-β through the HIF signaling pathway, act on the receptors on the surface of T cells, activate the downstream SMAD signaling pathway, and promote the expression of Foxp3.Tumor cells promote the expression of PD-L1 on the cell surface through the HIF signaling pathway, bind PD-1 on the surface of T cells, inhibit the downstream AKT and mTOR pathways, and promote the expression of Foxp3
Paper: Effects of tumor metabolic microenvironment on regulatory T cells. Yi-an Wang, et al. Mol Cancer. 2018;17:168. PMC6260778, Fig. 6
Pathway figure: Hypoxia induces differentiation of T-cells to Tregs
